MNXR169161: reaction in the MetaNetX namespace

Reaction: oxidized [electron-transfer flavoprotein] (MNXM1090203) + heptadecanoyl-CoA (MNXM1104779) = reduced [electron-transfer flavoprotein] (MNXM1090204) + trans-2-heptadecenoyl-CoA (MNXM1101951)
Not balanced or not checked.
Compounds:
- oxidized [electron-transfer flavoprotein] (MNXM1090203; rheaG:10685)
- heptadecanoyl-CoA (MNXM1104779; chebi:74307), C38H64N7O17P3S, charge -4, SMILES CCCCCCCCCCCCCCCCC(=O)SCCNC(=O)CCNC(=O)[C@H](O)C(C)(C)COP(=O)([O-])OP(=O)([O-])OC[C@H]1O[C@@H](N2C=NC3=C2N=CN=C3N)[C@H](O)[C@@H]1OP(=O)([O-])[O-]
- reduced [electron-transfer flavoprotein] (MNXM1090204; rheaG:10686)
- trans-2-heptadecenoyl-CoA (MNXM1101951; chebi:77551), C38H62N7O17P3S, charge -4, SMILES CCCCCCCCCCCCCC/C=C/C(=O)SCCNC(=O)CCNC(=O)[C@H](O)C(C)(C)COP(=O)([O-])OP(=O)([O-])OC[C@H]1O[C@@H](N2C=NC3=C2N=CN=C3N)[C@H](O)[C@@H]1OP(=O)([O-])[O-]

The same reaction in each source database:
- Rhea 48196: heptadecanoyl-CoA + oxidized [electron-transfer flavoprotein] + H(+) = trans-2-heptadecenoyl-CoA + reduced [electron-transfer flavoprotein]
